STK10 (serine/threonine kinase 10)
Homo sapiens, iPTMnet

Substrates (phosphorylation sites) (2):
- MSN (moesin): T558 (neXtProt); T558 (SIGNOR); T558 (UniProt); PMID 19255442
- STK10 (serine/threonine kinase 10): S455 (HPRD); PMID 17192257, 18669648, 19413330, 19651622, 19664994, 20068231
